MNXR168363: reaction in the MetaNetX namespace

Reaction: AH2 + iminoarginine = D-arginine + A
Not balanced or not checked.
Compounds:
- AH2 (MNXM1105763; chebi:17499), H4*, charge 0, SMILES [H][*]([H])([H])[H]
- iminoarginine (MNXM145856; chebi:83439), C6H13N4O2, charge 1, SMILES NC(=[NH2+])NCCCC(=[NH2+])C(=O)[O-]
- D-arginine (MNXM1552; chebi:32689), C6H15N4O2, charge 1, SMILES NC(=[NH2+])NCCC[C@@H]([NH3+])C(=O)[O-]
- A (MNXM35; chebi:13193), H4*, charge 0, SMILES [H][*]([H])([H])[H]

The same reaction in each source database:
- Rhea 43580: D-arginine + A = iminoarginine + AH2
